Curated chemical-gene interactions, Comparative Toxicogenomics Database
Organism: Poeciliopsis lucida

Effects on cell and tissue processes:
- the compound affects lipid catabolic process, in Hepatocytes, Cell Line, Tumor (PMID 35608517)
- [the compound affects lipid catabolic process] which results in increased abundance of Malondialdehyde, in Hepatocytes, Cell Line, Tumor (PMID 35608517)

Compound: Glyphosate (MeSH D000097797)
